MNXR187542: ent-kaurene monooxygenase

Reaction: ent-kaur-16-ene (MNXM1188) + 3 Reduced flavin (MNXM728242) + 3 O2 (MNXM735438) = ent-kaur-16-en-19-oate (MNXM728350) + 3 Flavin (MNXM729101) + 4 H2O (WATER)
Not balanced or not checked.
Compounds:
- ent-kaur-16-ene (MNXM1188; chebi:15415), C20H32, charge 0, SMILES C=C1C[C@@]23CC[C@@H]4C(C)(C)CCC[C@@]4(C)[C@@H]2CC[C@@H]1C3
- Reduced flavin (MNXM728242; seedM:cpd21035), C12H11N4O2*, charge 0, SMILES [*]N1C2=CC(C)=C(C)C=C2NC2C(=O)NC(=O)N=C21
- O2 (MNXM735438; chebi:15379), O2, charge 0, SMILES O=O
- ent-kaur-16-en-19-oate (MNXM728350; chebi:57297), C20H29O2, charge -1, SMILES C=C1C[C@@]23CC[C@H]4[C@@](C)(CCC[C@@]4(C)C(=O)[O-])[C@@H]2CC[C@@H]1C3
- Flavin (MNXM729101; seedM:cpd11630), C12H9N4O2*, charge 0, SMILES [*]N1C2=CC(C)=C(C)C=C2N=C2C(=O)NC(=O)N=C21
- H2O (WATER; mnx:WATER), H2O, charge 0, SMILES [H]O[H]
EC numbers: 1.14.14.86 (ent-kaurene monooxygenase)

The same reaction in each source database:
- ModelSEED rxn47614: 3 O2 + ent-Kaurene + 3 Reduced flavin = 4 H2O + 4 H+ + Kaurenic acid + 3 Flavin
